Reaction: dimethyl sulfide (MNXM444) [side 1] + a menaquinone (MNXM732747) [side 2] + H2O (WATER) [side 1] = a menaquinol (MNXM736185) [side 2] + dimethyl sulfoxide (MNXM745) [side 1]
Not balanced or not checked. Transport between compartments.
Compounds:
- dimethyl sulfide (MNXM444; chebi:17437), C2H6S, charge 0, SMILES CSC
- a menaquinone (MNXM732747; metacycM:Menaquinones), C16H15O2*, charge 0, SMILES [*]C/C(C)=C/CC1=C(C)C(=O)C2=CC=CC=C2C1=O
- H2O (WATER; mnx:WATER), H2O, charge 0, SMILES [H]O[H]
- a menaquinol (MNXM736185; metacycM:Menaquinols), C16H17O2*, charge 0, SMILES [*]C/C(C)=C/CC1=C(C)C(O)=C2C=CC=CC2=C1O
- dimethyl sulfoxide (MNXM745; chebi:28262), C2H6OS, charge 0, SMILES CS(C)=O

The same reaction in each source database:
- MetaCyc: a menaquinone [inside] + H2O [outside] + dimethyl sulfide [outside] <= a menaquinol [inside] + dimethyl sulfoxide [outside]

Names: respiratory dimethylsulfoxide reductase
EC numbers: 1.8.5.3 (respiratory dimethylsulfoxide reductase)
Source identifiers: MetaCyc DIMESULFREDUCT-RXN
MetaNetX MNXR143768
